Cbp/p300-interacting transactivator 1
KEGG ortholog K22527
Symbol: CITED1

[Functional classification]
* KEGG Orthology (KO) > Not Included in Pathway or Brite > Unclassified: genetic information processing > Transcription

[Genes in model organisms]
* Homo sapiens (human): CITED1
* Mus musculus (house mouse): Cited1
* Rattus norvegicus (rat): Cited1
* Danio rerio (zebrafish): cited1

[References]
* Yahata T et al. The MSG1 non-DNA-binding transactivator binds to the p300/CBP coactivators, enhancing their functional link to the Smad transcription factors. J Biol Chem 275:8825-34 (2000) PMID:10722728
